BEX2 (brain expressed X-linked 2)
Signalling relations curated in SPIKE. Organism: Homo sapiens.

- Interacts with: KRTAP4-12 (IP) [PMID 16713569]; MAGEA11 (IP) [PMID 16189514]